Pathway: pentose phosphate pathway
Organism: Pseudomonas putida (Arthrobacter siderocapsulatus)

Class: Carbohydrate degradation

Sub-pathway: D-ribulose 5-phosphate from D-glucose 6-phosphate (oxidative stage)
Step 2 of 3: 6-phosphogluconolactonase, gene pgl, UniProt Q9EV79, EC 3.1.1.31
  6-phospho-D-glucono-1,5-lactone + H2O = 6-phospho-D-gluconate + H(+) [RHEA:12556]
